Organism: Rhizobium rhizogenes (strain K84 / ATCC BAA-868) (Agrobacterium radiobacter)

Member: Formate--tetrahydrofolate ligase, gene fhs (Arad_3259), UniProt B9J7E8, EC 6.3.4.3
  (6S)-5,6,7,8-tetrahydrofolate + formate + ATP = (6R)-10-formyltetrahydrofolate + ADP + phosphate [RHEA:20221]
  Evidence for the pathway: by sequence model
Member: Serine hydroxymethyltransferase, gene glyA (Arad_1752), UniProt B9JCX4, EC 2.1.2.1
  (6R)-5,10-methylene-5,6,7,8-tetrahydrofolate + glycine + H2O = (6S)-5,6,7,8-tetrahydrofolate + L-serine [RHEA:15481]
  Cofactors: pyridoxal 5'-phosphate
  Location: Cytoplasm
  Function: Catalyzes the reversible interconversion of serine and glycine with tetrahydrofolate (THF) serving as the one-carbon carrier. This reaction serves as the major source of one-carbon groups required for the biosynthesis of purines, thymidylate, methionine, and other important biomolecules. Also exhibits THF-independent aldolase activity toward beta-hydroxyamino acids, producing glycine and aldehydes, via a retro-aldol mechanism.
  Evidence for the pathway: by sequence model

Pathway: tetrahydrofolate interconversion (one-carbon metabolism) in Rhizobium rhizogenes (strain K84 / ATCC BAA-868) (Agrobacterium radiobacter).
